Gata2 (MGI:MGI:95662)
Organism: Mus musculus
Type: Gene Ontology causal activity model

Annotated activities:
- Gata2 has DNA binding [direct assay: PMID 12023274]
- Gata2 has DNA-binding transcription activator activity, RNA polymerase II-specific; input Spi1; occurs in SO:0001668 [direct assay: PMID 16254139]
- Gata2 has DNA-binding transcription activator activity, RNA polymerase II-specific; input Prl3d1; occurs in SO:0001668 [direct assay: PMID 7720565]
- Gata2 has DNA-binding transcription activator activity, RNA polymerase II-specific; input Tshb; occurs in SO:0001668 [direct assay: PMID 9305891]
- Gata2 has RNA polymerase II cis-regulatory region sequence-specific DNA binding; input Fli1 [direct assay: PMID 17962413]
- Gata2 has RNA polymerase II cis-regulatory region sequence-specific DNA binding [direct assay: PMID 21245044]
- Gata2 has RNA polymerase II cis-regulatory region sequence-specific DNA binding; input Tal1 [direct assay: PMID 17962413]
- Gata2 has RNA polymerase II cis-regulatory region sequence-specific DNA binding; input Gata2 [direct assay: PMID 17962413]
- Gata2 has chromatin binding; input Runx1 [direct assay: PMID 18184866]
- Gata2 has chromatin binding [direct assay: PMID 18779319]
- Gata2 acts causally upstream of or within embryonic placenta development (results in development of decidua) [mutant phenotype: PMID 9043071]
- Gata2 acts causally upstream of or within ventral spinal cord interneuron differentiation (occurs in future spinal cord; results in acquisition of features of spinal cord interneuron) [mutant phenotype: PMID 10934027]
- Gata2 acts causally upstream of or within negative regulation of Notch signaling pathway [sequence orthology: GO_REF:0000008]
- Gata2 acts causally upstream of or within regulation of primitive erythrocyte differentiation [genetic interaction: PMID 14504093]
- Gata2 acts causally upstream of or within pituitary gland development (results in development of pituitary gland) [mutant phenotype: PMID 16543408]
- Gata2 acts causally upstream of or within positive regulation of erythrocyte differentiation [direct assay: PMID 16254139]
- Gata2 acts causally upstream of or within positive regulation of megakaryocyte differentiation [direct assay: PMID 16254139]
- Gata2 acts causally upstream of or within positive regulation of angiogenesis [mutant phenotype, sequence orthology: GO_REF:0000008, PMID 9043071]
- Gata2 acts causally upstream of or within negative regulation of fat cell differentiation [mutant phenotype: PMID 16082385]
- Gata2 acts causally upstream of or within cell differentiation in hindbrain (occurs in trigeminal ganglion; results in acquisition of features of CNS neuron (sensu Vertebrata)) [mutant phenotype: PMID 10357893]
- Gata2 acts causally upstream of or within inner ear morphogenesis [mutant phenotype: PMID 20652952]
- Gata2 acts causally upstream of or within central nervous system neuron development (results in development of rhombomere 4) [mutant phenotype: PMID 10357893]
- Gata2 acts causally upstream of or within cell differentiation (occurs in pituitary gland; results in acquisition of features of thyrotroph) [mutant phenotype: PMID 16543408]
- Gata2 acts causally upstream of or within central nervous system neuron development (results in development of rhombomere 2) [mutant phenotype: PMID 10357893]
- Gata2 acts causally upstream of or within cell differentiation in hindbrain (occurs in rhombomere 2; results in acquisition of features of CNS neuron (sensu Vertebrata)) [mutant phenotype: PMID 10357893]
- Gata2 acts causally upstream of or within cell maturation (occurs in pituitary gland; results in maturation of gonadtroph) [mutant phenotype: PMID 16543408]
- Gata2 acts causally upstream of or within semicircular canal development (results in development of posterior semicircular canal epithelium) [mutant phenotype: PMID 20652952]
- Gata2 acts causally upstream of or within GABAergic neuron differentiation (occurs in diencephalon) [mutant phenotype: PMID 22991444]
- Gata2 acts causally upstream of or within central nervous system neuron development (results in development of acoustic ganglion) [mutant phenotype: PMID 10357893]
- Gata2 acts causally upstream of or within cell differentiation (occurs in pituitary gland; results in acquisition of features of gonadtroph) [mutant phenotype: PMID 16543408]
- Gata2 acts causally upstream of or within obsolete regulation of histone acetylation [direct assay: PMID 16254139]
- Gata2 acts causally upstream of or within positive regulation of transcription by RNA polymerase II (input Prl3d1) [direct assay: PMID 7720565]
- Gata2 acts causally upstream of or within homeostasis of number of cells within a tissue (occurs in bone marrow; acts on population of hematopoietic stem cell) [mutant phenotype: PMID 15811962]
- Gata2 acts causally upstream of or within commitment of neuronal cell to specific neuron type in forebrain (occurs in diencephalon) [mutant phenotype: PMID 22991444]
- Gata2 acts causally upstream of or within positive regulation of transcription by RNA polymerase II [genetic interaction, mutant phenotype: PMID 18184866, PMID 22991444, PMID 9043071]
- Gata2 acts causally upstream of or within regulation of forebrain neuron differentiation [mutant phenotype: PMID 22991444]
- Gata2 acts causally upstream of or within central nervous system neuron development (results in development of facial ganglion) [mutant phenotype: PMID 10357893]
- Gata2 acts causally upstream of or within neuron fate commitment (results in commitment to serotonergic neuron) [mutant phenotype: PMID 19088086]
- Gata2 acts causally upstream of or within central nervous system neuron development (results in development of future spinal cord) [mutant phenotype: PMID 10357893]
- Gata2 acts causally upstream of or within cell differentiation in hindbrain (occurs in rhombomere 5; results in acquisition of features of CNS neuron (sensu Vertebrata)) [mutant phenotype: PMID 10357893]
- Gata2 acts causally upstream of or within central nervous system neuron development (results in development of rhombomere 5) [mutant phenotype: PMID 10357893]
- Gata2 acts causally upstream of or within central nervous system neuron development (results in development of trigeminal ganglion) [mutant phenotype: PMID 10357893]
- Gata2 acts causally upstream of or within negative regulation of neural precursor cell proliferation [mutant phenotype, sequence orthology: GO_REF:0000008, PMID 16672344]
- Gata2 acts causally upstream of or within semicircular canal development (results in development of superior semicircular canal epithelium) [mutant phenotype: PMID 20652952]
- Gata2 acts causally upstream of or within neuron differentiation (results in acquisition of features of serotonergic neuron) [mutant phenotype: PMID 14973276]
- Gata2 acts causally upstream of or within positive regulation of transcription by RNA polymerase II (input Tshb) [genetic interaction: PMID 9305891]
- Gata2 acts causally upstream of or within negative regulation of myeloid cell differentiation [mutant phenotype: PMID 16621992]
- Gata2 acts causally upstream of or within homeostasis of number of cells within a tissue [genetic interaction: PMID 14504093]
- Gata2 acts causally upstream of or within cell fate determination [direct assay: PMID 10367888]
- Gata2 acts causally upstream of or within semicircular canal development (results in development of lateral semicircular canal epithelium) [mutant phenotype: PMID 20652952]
- Gata2 acts causally upstream of or within cell differentiation in hindbrain (occurs in rhombomere 4; results in acquisition of features of CNS neuron (sensu Vertebrata)) [mutant phenotype: PMID 10357893]
- Gata2 acts causally upstream of or within definitive hemopoiesis (occurs in liver) [mutant phenotype: PMID 8078582]
- Gata2 acts causally upstream of or within somatic stem cell population maintenance (acts on population of brown preadipocyte) [mutant phenotype: PMID 16082385]
- Gata2 acts causally upstream of or within neuron fate commitment (results in commitment to GABAergic neuron) [mutant phenotype: PMID 19088086]
- Gata2 acts causally upstream of or within negative regulation of transcription by RNA polymerase II [direct assay: PMID 16082385]
- Gata2 acts causally upstream of or within definitive hemopoiesis (occurs in embryo) [mutant phenotype: PMID 9822612]
- Gata2 acts causally upstream of or within urogenital system development (results in development of nephric duct of male, mesonephric portion) [mutant phenotype: PMID 9822612]
- Gata2 acts causally upstream of or within negative regulation of macrophage differentiation [direct assay: PMID 16254139]
- Gata2 acts causally upstream of or within urogenital system development (results in development of Mullerian tubercle) [mutant phenotype: PMID 9822612]
- Gata2 has protein binding; input Pou1f1 [physical interaction: PMID 10367888]
Other statements:
- Gata2 (located in nucleus) [direct assay: PMID 9305891]
- Gata2 (part of transcription regulator complex (part of interneuron)) [direct assay: PMID 19323994]